CellML model, repository biosimulations/biosimulations-physiome: muscle_O2_delivery_model

The tissues of the body are divided into non-muscle tissues and muscle tissues, and the delivery of oxygen to each one of these is calculated separately. The principal reason for this separation is that during muscle activity, the delivery of oxygen to the muscles increases tremendously and correspondingly affects the blood flow through the muscles. Several aspects of local cellular usage of oxygen are also calculated.
Encapsulation grouping component containing all the components in the Muscle Oxygen Delivery Model. The inputs and outputs of the Muscle Oxygen Delivery Model must be passed by this component.
OM1: The volume of oxygen in the arterial blood flowing to the muscles each minute (02ARTM) is equal to the volume of oxygen in each liter of arterial blood (OVA) times the muscle blood flow (BFM).
OM1: The volume of oxygen in the arterial blood flowing to the muscles each minute (02ARTM) is equal to the volume of oxygen in each liter of arterial blood (OVA) times the muscle blood flow (BFM).
OM2: The volume of oxygen in the venous blood flowing away from the muscles each minute (O2VENM) is equal to the volume of blood flowing into the muscles from the arteries (O2ARTM) minus the rate of uptake of oxygen by the muscles per minute (RMO). OM3 and OM4: The venous oxygen saturation in the muscles (OVS) is equal to the volume of oxygen transported to the muscle veins each minute (O2VENM) divided by the blood flow through the muscles per minute (BFM), divided by the hematocrit of the blood (HM), and divided by a constant that relates volume of oxygen in the blood to hematocrit. Damping of the oxygen venous saturation (OVS) is provided by Block OM4 and is controlled by the damping constant (Z6). OM5 and OM5A: The pressure of the oxygen in the venous blood of the muscles (PVO) is equal to the saturation of the oxygen in the venous blood of the muscles (OVS) times a constant and times a factor related exponentially (EXCXP2) to the level of exercise (EXC) caused by changes in tissue fluid products that affect oxygen combination with hemoglobin.
OM2: The volume of oxygen in the venous blood flowing away from the muscles each minute (O2VENM) is equal to the volume of blood flowing into the muscles from the arteries (O2ARTM) minus the rate of uptake of oxygen by the muscles per minute (RMO). OM3 and OM4: The venous oxygen saturation in the muscles (OVS) is equal to the volume of oxygen transported to the muscle veins each minute (O2VENM) divided by the blood flow through the muscles per minute (BFM), divided by the hematocrit of the blood (HM), and divided by a constant that relates volume of oxygen in the blood to hematocrit. Damping of the oxygen venous saturation (OVS) is provided by Block OM4 and is controlled by the damping constant (Z6).

Component M_O2_blood_supply
  O2ARTM = OVA * BFM
Component M_venous_O2_content
  OVS = (O2ARTM - RMO) / (HM * 5.25 * BFM)
  PVO = 57.14 * OVS * EXC^EXCXP2
Component metabolic_O2_consumption_by_M_tissue
  P2O = {38 if PMO > 38; otherwise PMO}
  MMO = AOM * OMM * EXC * (1 - (38.0001 - P2O)^3 / 54872)
Component delivery_of_O2_to_M_tissues
  RMO = (PVO - PMO) * PM5 * BFM
Component volume_of_O2_in_M_tissue
  values: QOM1 = QOM1_init mL
  DO2M = RMO - MMO
  d(QOM1)/dtime = DO2M
  QOM = {0.0001 if QOM1 < 0.0001; otherwise QOM1}
Component pressure_of_O2_in_M_tissue_cells
  PMO = PK2 * QOM